Reaction: 1,2-diacyl-sn-glycerol 3-phosphate + 4 H(+) + phosphate = 1,2-diacylglycerol 3-diphosphate + H2O
Mass and charge balanced.

The same reaction in each source database:
- ModelSEED: H2O + 1,2-Diacyl-sn-glycerol 3-diphosphate = Phosphate + 2 H+ + 1,2-diacyl-sn-glycerol 3-phosphate

Names: 1,2-diacyl-sn-glycerol-3-diphosphate phosphohydrolase; R09644
EC numbers: 3.1.3.81 (Transferred entry: 3.6.1.75)
Source identifiers: ModelSEED rxn16488
MetaNetX MNXR191367
